IL-2 signaling pathway
Mus musculus pathway, WikiPathways WP450
This pathway was inferred from Homo sapiens pathway WP49(r20779)] with a 97% conversion rate.
Classified as: interleukin-2 signaling pathway

IL-2 is a multifunctional cytokine with pleiotropic effects on several cells of the immune system. IL-2 was originally discovered as a T cell growth factor, but it was also found to have actions related to B cell proliferation, and cytolytic activity of natural killer cells. IL-2 also activates lymphokine activated killer cells. In contrast to its proliferative effects, IL-2 also has potent activity in a process known as activation-induced cell death. More recently, IL-2 was shown to promote tolerance through its effects on regulatory T cell development. IL-2 clinically has anti-cancer effects as well as utility in supporting T cell numbers in HIV/AIDS. There are three classes of IL-2 receptors, binding IL-2 with low, intermediate, or high-affinity. The low affinity receptor (IL-2Rα alone) is not functional; signaling by IL-2 involves either the high affinity hetero-trimeric receptor containing IL-2Rα, IL-2Rβ and the common cytokine receptor gamma chain (originally named IL-2Rγ and now generally denoted as γc) or the intermediate affinity heterodimeric receptor composed of IL-2Rβ and γc. IL-2 stimulation induces the activation of the Janus family tyrosine kinases JAK1 and JAK3, which associate with IL-2Rβ and γc, respectively. These kinases in turn phosphorylate IL-2Rβ and induce tyrosine phosphorylation of STATs (signal transducers and activators of transcription) and various other downstream targets. The downstream signaling pathways activated by IL-2 also involves mitogen-activated protein kinase and phosphoinositide 3-kinase signaling modules, leading to both mitogenic and anti-apoptotic signals.
Please access this pathway at NetSlim database. NetPath is a collaborative project between PandeyLab at Johns Hopkins University (http://pandeylab.igm.jhmi.edu) and the Institute of Bioinformatics (http://www.ibioinformatics.org). If you use this pathway, please cite the NetPath website until the pathway is published.

Interactions (the order is not curated; it follows the arrows of the diagram):
1. Il2rb -- Il2rg
2. Il2rg leads to Jak3
3. Jak3 leads to Ptk2b
4. Jak3 leads to Jak1
5. Jak3 leads to Stam
6. Jak1 -- Jak1
7. D leads to Pik3r2
8. D leads to Ptpn11
9. D leads to Cbl
10. Cbl leads to Grb2
11. Grb2 leads to Sos1
12. D leads to Lyn
13. Lyn leads to Mapk3
14. Mapk3 leads to Plcb1
15. Mapk3 leads to Mapk3 (dashed line)
16. D leads to Jak3
17. Fyn leads to Pik3r2
18. Shc1 leads to Grb2
19. Shb leads to Pik3r1
20. Crkl leads to Cbl
21. Akt1 leads to Akt1 (dashed line)
22. Socs3 -- Lyn
23. Ptpn6 leads to Il2rb
24. Ptpn6 leads to Jak1
25. Ptpn6 leads to Jak3
26. Ptpn6 leads to Irs2
27. Gab2 leads to Pik3r1
28. D leads to Raf1
29. Stam2 leads to Stat3
30. Chuk -- D
31. D leads to Stam2
32. Tert leads to Mtor
33. Tert leads to Rps6kb1
34. Tert leads to Tert (dashed line)
35. Rps6kb1 leads to Rela
36. Rps6kb1 leads to Nfkb1
37. Rela leads to Rela (dashed line)
38. Nfkb1 leads to Nfkb1 (dashed line)
39. D leads to Stat3
40. D -- Map2k1
41. Map2k1 leads to Mapkapk2
42. Map2k1 leads to Mapk9
43. Map2k1 leads to Mapk14
44. Stat5a leads to Stat5b
45. Stat5a leads to Stat5a (dashed line)
46. Stat5b leads to Stat5a
47. Stat5b leads to Stat5b (dashed line)
48. Map2k2 -- Map2k1
49. Map2k2 leads to Mapk8
50. Ybx1 leads to Ybx1 (dashed line)
51. Mapk1 leads to Plcb1
52. Mapk1 leads to Mapk1 (dashed line)
53. Il2ra leads to Icam1
54. D leads to Fyn
55. Itm2b leads to Bcl2
56. Jak2 -- Jak3
57. Hsp90aa1 leads to Akt1
58. Akt1 leads to Tert
59. Akt1 leads to Foxo3
60. Nr3c1 leads to Stat5b
61. Nmi -- Stat5a
62. Nmi leads to Stat5a
63. Ets1 leads to Stat5b
64. Ets2 leads to Stat5b

Also drawn, without a connecting line: Pik3cb; Pik3cd; Pik3cg

Genes and proteins (76): Il2, Stat5b, Jak3, Crk, Vav1, Stat1, Creb1, Ets2, Lyn, Akt1, Tert, Cish, Ets1, Ptpn11, Rack1, Socs1, Stat5a, Shb, Pik3cd, Eif4e, Cbl, Stam, Lck, Il2rb, Il2ra, Raf1, Cd53, Icam1, Mtor, Eif3b, Jak1, Grb2, Map2k1, Syk, Bcl2, Mknk1, Pik3r1, Socs3, Ifna1, Pik3cb, Itm2b, Mapk8, Gab2, Stat3, Chuk, Ptk2b, Jak2, Ybx1, Pik3r2, Nr3c1, Plcb1, Rela, Pik3ca, Il2rg, Stam2, Nfkb1, Prkcz, Map2k2, Nmi, Fyn, Kras, Mapk9, Mapkapk2, Mapk1, Rps6kb1, Pik3cg, Crkl, Sos1, Mapk14, Hsp90aa1, Mapk3, Irs1, Foxo3, Ptpn6, Shc1, Irs2

Diagram labels: Accession Number: NetPath 14; Receptor; Ligand; Molecule in the pathway; Proteins in a complex interaction; CY -> PM; Enzyme complex; Molecular association; (Protein-protein interaction); Reactions through unknown mechanisms/molecules; PM -> CY; Phosphorylation; Autophosphorylation; Acetylation; Deacetylation; Glycosylation; Methylation; Demethylation; Palmitolyation; Dephosphorylation; Proteolytic cleavage; Sumoylation; Desumoylation; Ubiquitination; Deubiquitination; Activation; Inhibition; Recruitment; CY -> NU; Control; Translocation; Cytoplasm; Extracellular; Endosome; Endoplasmic reticulum; Golgi apparatus; Mitochondrion; Nucleus; Plasma membrane